Organism: Cupriavidus necator (strain ATCC 17699 / DSM 428 / KCTC 22496 / NCIMB 10442 / H16 / Stanier 337) (Ralstonia eutropha)

Sub-pathway: iminoaspartate from L-aspartate (dehydrogenase route)
Step 1 of 1: L-aspartate dehydrogenase, gene nadX (H16_B0736), UniProt Q0K391, EC 1.4.1.21
  L-aspartate + NADP(+) + H2O = oxaloacetate + NH4(+) + NADPH + H(+) [RHEA:11784]
  L-aspartate + NAD(+) + H2O = oxaloacetate + NH4(+) + NADH + H(+) [RHEA:11788]
  Function: Specifically catalyzes the NAD or NADP-dependent dehydrogenation of L-aspartate to iminoaspartate.
  Evidence for the pathway: by sequence model

Sub-pathway: nicotinate D-ribonucleotide from nicotinate
Step 1 of 1: Nicotinate phosphoribosyltransferase, gene pncB (H16_A2589), UniProt Q0K8J9, EC 6.3.4.21
  5-phospho-alpha-D-ribose 1-diphosphate + nicotinate + ATP + H2O = nicotinate beta-D-ribonucleotide + ADP + phosphate + diphosphate [RHEA:36163]
  Function: Catalyzes the synthesis of beta-nicotinate D-ribonucleotide from nicotinate and 5-phospho-D-ribose 1-phosphate at the expense of ATP.
  Evidence for the pathway: by sequence model

Pathway: NAD(+) biosynthesis (cofactor biosynthesis) in Cupriavidus necator (strain ATCC 17699 / DSM 428 / KCTC 22496 / NCIMB 10442 / H16 / Stanier 337) (Ralstonia eutropha).
